# Cycloastragenol + UDP-glucose <=> Brachyoside B + UDP
KEGG reaction R13804

Equation
Cycloastragenol + UDP-glucose <=> Brachyoside B + UDP

Substrate-product pairs
  Cycloastragenol / Brachyoside B (RC00049)

Pathways
  Biosynthesis of various plant secondary metabolites (map00999)

Enzymes
  (EC 2.4.1.-)

Orthologs
  cycloastragenol 6-O-glucosyltransferase (GT36, K29321)

Comment
  6-O-glucosylation

References
  Xu B et al. Total biosynthesis of the medicinal triterpenoid saponin astragalosides. Nat Plants 10:1826-1837 (2024) PMID:39433972
